Pathway figure: Calcium channels in T cells
Paper: Weft, Warp, and Weave: The Intricate Tapestry of Calcium Channels Regulating T Lymphocyte Function. Kyla D. Omilusik, et al. Front Immunol. 2013;4:164. PMC3690356, F1
Possible Homo sapiens genes, matched automatically to the figure's text: APC, CAV1, STIM1

Caption: The calcium channels in T cells. T cell receptor (TCR) engagement by a peptide-MHC on an antigen presenting cell (APC), induces protein tyrosine kinases (PTKs) to activate phospholipase C-γ1 (PLC-γ1), which cleaves phosphatidylinositol 4,5-bisphosphate (PIP2) from plasma membrane phospholipids to generate diacylglycerol (DAG) and inositol-1,4,5-trisphosphate (IP3). Elevated levels of IP3 in the cytosol leads to the release of Ca2+ from IP3R Ca2+ channels located in the endoplasmic reticulum (ER). Ca2+ depletion from the ER induces Ca2+ influx from the extracellular space through the plasma membrane channel, ORAI1. Several auxiliary channels also operate during TCR-mediated Ca2+signaling. These include plasma membrane IP3R activated by the ligand IP3, transient receptor potential (TRP) channels that can be operated by DAG and store-operated Ca2+ entry (SOCE), adenosine triphosphate (ATP) responsive purinergic P2 (P2X) receptors, glutamate mediated N-methyl-D-aspartate activated (NMDA) channels, and voltage-dependent Ca2+ channels (CaV1) that may be regulated through TCR signaling events. The mitochondria also control cytoplasmic Ca2+ levels. Increase in intracellular Ca2+ results in activation of calmodulin-calcineurin pathway that induces nuclear factor of activated T cells (NFAT) nuclear translocation and transcription of target genes to direct T cell homeostasis, activation, proliferation, differentiation, and survival. Within this complex network of Ca2+signaling, a model of the reciprocal regulation of CaV1 and ORAI1 in T cells has been proposed. (A) Low-level TCR signaling through interactions with self-antigens (i.e., self-peptides/self-MHC molecules) may result in CaV1 (particularly CaV1.4) activation and Ca2+ influx from outside the cell. This allows for filling of intracellular stores and initiation of a signaling cascade to activate a pro-survival program within the naïve T cell. Stromal interaction molecule 1 (STIM1) is not activated in this scenario and, consequently, ORAI1 remains closed. (B) Strong TCR signaling through engagement by a foreign peptide-MHC induces the downstream signaling events that result in ER Ca2+ store depletion and STIM1 accumulation in puncta in regions of the ER near the plasma membrane allowing interactions with Ca2+ channels. ORAI1 enhances STIM1 recruitment to the vicinity of CaV1 channels. Here, STIM1 can activate ORAI1 while inhibiting CaV1. PKC, protein kinase C. AP-1, activating protein-1. NFκB, nuclear factor kappa B. Yellow circles, Ca2+.
